Complex: HNRPF-HNRPH1 complex
Species: Homo sapiens
Database: CORUM
Description: The complex is involved in alternative splicing.
Functions: RNA binding; nucleus; RNA splicing
Purification: coimmunoprecipitation
Reference: PMID 9858532

Subunits (2):
- HNRNPF (heterogeneous nuclear ribonucleoprotein F): Heterogeneous nuclear ribonucleoprotein F
- HNRNPH1 (heterogeneous nuclear ribonucleoprotein H1): Heterogeneous nuclear ribonucleoprotein H
